Pathway: 1,4-dihydroxy-2-naphthoate biosynthesis
Organism: Shigella flexneri

Class: Quinol/quinone metabolism

Sub-pathway: 1,4-dihydroxy-2-naphthoate from chorismate
Step 2 of 7: 2-succinyl-5-enolpyruvyl-6-hydroxy-3-cyclohexene-1-carboxylate synthase, gene menD (SF2343), UniProt Q821B0, EC 2.2.1.9
  isochorismate + 2-oxoglutarate + H(+) = 5-enolpyruvoyl-6-hydroxy-2-succinyl-cyclohex-3-ene-1-carboxylate + CO2 [RHEA:25593]
  Cofactors: Mg(2+), Mn(2+), thiamine diphosphate
  Function: Catalyzes the thiamine diphosphate-dependent decarboxylation of 2-oxoglutarate and the subsequent addition of the resulting succinic semialdehyde-thiamine pyrophosphate anion to isochorismate to yield 2-succinyl-5-enolpyruvyl-6-hydroxy-3-cyclohexene-1-carboxylate (SEPHCHC).
  Evidence for the pathway: by sequence model
Step 3 of 7: 2-succinyl-6-hydroxy-2,4-cyclohexadiene-1-carboxylate synthase, gene menH (SF2342), UniProt Q83QT4, EC 4.2.99.20
  5-enolpyruvoyl-6-hydroxy-2-succinyl-cyclohex-3-ene-1-carboxylate = (1R,6R)-6-hydroxy-2-succinyl-cyclohexa-2,4-diene-1-carboxylate + pyruvate [RHEA:25597]
  Evidence for the pathway: by sequence model
Step 4 of 7: o-succinylbenzoate synthase, gene menC (SF2340), UniProt Q83QT6, EC 4.2.1.113
  (1R,6R)-6-hydroxy-2-succinyl-cyclohexa-2,4-diene-1-carboxylate = 2-succinylbenzoate + H2O [RHEA:10196]
  Cofactors: a divalent metal cation
  Evidence for the pathway: by sequence model
